MNXR172817: glycine hydroxymethyltransferase

Reaction: 5,10-methylenetetrahydropteroyl tetra-L-glutamate + glycine + H2O = tetrahydropteroyl tetra-L-glutamate + L-serine
Mass and charge balanced.
EC numbers: 2.1.2.1 (glycine hydroxymethyltransferase)

The same reaction in each source database:
- SABIO-RK 15032: L-Serine + Tetrahydropteroyl tetra-L-glutamate = H2O + Glycine + 5,10-Methylenetetrahydropteroyl tetra-L-glutamate
